CD151
Organism: Homo sapiens
Identifier: P48509
Protein name: CD151 antigen

Regulation collected from pathway and interaction resources:
ITGA3 (Integrin alpha-3) acts on CD151 [Adhesome, BioGRID, Cellinker, HINT, HPRD, IntAct; PMID 10734060, 14676841, 11884516, 26992919, 10811835, 14557253, 33961781]
ITGA6 (Integrin alpha-6) acts on CD151 [Adhesome, CancerCellMap, Cellinker, Cui2007, HINT, HPRD, IntAct, NetPath, SPIKE, Wang; PMID 10811835, 10671376, 11884516, 26992919, 33961781, 35271311]
ITGB1 (Integrin beta-1) acts on CD151 [Adhesome, Cellinker, HINT, HPRD; PMID 12175627, 14676841, 11884516, 26992919, 33961781, 35271311]
ITGB4 (Integrin beta-4) acts on CD151 [Cellinker, HINT, IntAct; PMID 11884516, 10811835, 33961781]
DUSP18 (Dual specificity protein phosphatase 18) activates CD151 [Fantom5, HPMR, Wang, iTALK; PMID 10842354, 15677332]
LAMA5 (Laminin subunit alpha-5) activates CD151 [HPMR, Wang; PMID 10842354, 15677332]
LAMB1 (Laminin subunit beta-1) activates CD151 [HPMR, Wang; PMID 10842354, 15677332]
ITGA7 (Integrin alpha-7) acts on CD151 [Cellinker; PMID 11884516]
LAMB3 (Laminin subunit beta-3) acts on CD151 [CellTalkDB, EMBRACE, Fantom5, STRING, iTALK; PMID 32196115]
LAMC2 (Laminin subunit gamma-2) acts on CD151 [CellTalkDB, Fantom5, STRING, iTALK; PMID 32196115]
MET (Hepatocyte growth factor receptor) acts on CD151 [Cellinker; PMID 28536399]
MMP7 (Matrilysin) acts on CD151 [CellTalkDB, Cellinker, Fantom5, HPRD, Ramilowski2015, STRING, connectomeDB2020, iTALK; PMID 16200075]
Signalling regulators without a cited paper, each activates CD151: LAMB2 [Wang]
SP1 (Transcription factor Sp1) induces transcription of CD151 [DoRothEA-A, ExTRI, GEREDB, HOCOMOCO, HTRI, HTRIdb, SIGNOR, TRRUST, DoRothEA confidence A; PMID 20149781]
hsa-miR-124-3p targets the mRNA of CD151 [miRTarBase; PMID 23816858]
hsa-miR-152-3p targets the mRNA of CD151 [miRTarBase; PMID 25119599]
hsa-miR-199a* targets the mRNA of CD151 [miRTarBase; PMID 32051735]
hsa-miR-22-3p targets the mRNA of CD151 [miRTarBase; PMID 24495805]
hsa-miR-506 targets the mRNA of CD151 [miRTarBase; PMID 23717581]
Binding partners, no direction known: FOXH1 [Cui2007, Wang]; GRAMD1C [HINT, HuRI, IntAct; PMID 25910212, 25416956, 29892012, 32296183]; KIT [Cui2007, Wang]; PTGFRN [HINT, HPRD; PMID 11278880, 23091066]

Intercellular roles and location: adhesion, cell adhesion, cell surface, extracellular, intracellular, matrix adhesion, plasma membrane, plasma membrane transmembrane, transmembrane
NetPath pathways: Alpha6 Beta4 Integrin